Pathway: iron-sulfur cluster biosynthesis
Organism: Mus musculus (Mouse)

Class: Cofactor biosynthesis

Member: Iron-sulfur cluster co-chaperone protein HscB, gene Hscb, UniProt Q8K3A0
  Location: [Iron-sulfur cluster co-chaperone protein HscB, cytoplasmic]: Cytoplasm. [Iron-sulfur cluster co-chaperone protein HscB, mitochondrial]: Mitochondrion
  Function: [Iron-sulfur cluster co-chaperone protein HscB, mitochondrial]: Acts as a co-chaperone in iron-sulfur cluster assembly in mitochondria. Required for incorporation of iron-sulfur clusters into SDHB, the iron-sulfur protein subunit of succinate dehydrogenase that is involved in complex II of the mitochondrial electron transport chain. Recruited to SDHB by interaction with SDHAF1 which first binds SDHB and then recruits the iron-sulfur transfer complex formed by HSC20, HSPA9 and ISCU through direct binding to HSC20 (By similarity). Plays an essential role in hematopoiesis (PubMed:32634119).
  Function: [Iron-sulfur cluster co-chaperone protein HscB, cytoplasmic]: Acts as a co-chaperone in iron-sulfur cluster assembly in the cytoplasm. Also mediates complex formation between components of the cytosolic iron-sulfur biogenesis pathway and the CIA targeting complex composed of CIAO1, DIPK1B/FAM69B and MMS19 by binding directly to the scaffold protein ISCU and to CIAO1. This facilitates iron-sulfur cluster insertion into a number of cytoplasmic and nuclear proteins including POLD1, ELP3, DPYD and PPAT.
Member: LYR motif-containing protein 4, gene Lyrm4, UniProt Q8K215
  Location: Mitochondrion. Nucleus
  Function: Stabilizing factor, of the core iron-sulfur cluster (ISC) assembly complex, that regulates, in association with NDUFAB1, the stability and the cysteine desulfurase activity of NFS1 and participates in the [2Fe-2S] clusters assembly on the scaffolding protein ISCU (By similarity). The core iron-sulfur cluster (ISC) assembly complex is involved in the de novo synthesis of a [2Fe-2S] cluster, the first step of the mitochondrial iron-sulfur protein biogenesis. This process is initiated by the cysteine desulfurase complex (NFS1:LYRM4:NDUFAB1) that produces persulfide which is delivered on the scaffold protein ISCU in a FXN-dependent manner. Then this complex is stabilized by FDX2 which provides reducing equivalents to accomplish the [2Fe-2S] cluster assembly. Finally, the [2Fe-2S] cluster is transferred from ISCU to chaperone proteins, including HSCB, HSPA9 and GLRX5 (By similarity). May also participates in the iron-sulfur protein biogenesis in the cytoplasm through its interaction with the cytoplasmic form of NFS1 (By similarity).
  Evidence for the pathway: by similarity
